L-2,4-diaminobutanoate carboxy-lyase
KEGG reaction R07650

Equation
L-2,4-Diaminobutanoate <=> 1,3-Diaminopropane + CO2

Compounds
- CO2 (C00011, CO2)
- 1,3-Diaminopropane (C00986, C3H10N2)
- L-2,4-Diaminobutanoate (C03283, C4H10N2O2)

Substrate-product pairs
- 1,3-Diaminopropane / L-2,4-Diaminobutanoate (RC00299)

Pathways
- Glycine, serine and threonine metabolism (map00260)
- Biosynthesis of various siderophores (map00975)
- Metabolic pathways (map01100)
- Biosynthesis of secondary metabolites (map01110)
- Microbial metabolism in diverse environments (map01120)

Modules
- Schizokinen biosynthesis, glutamate => schizokinen (M01054)

Enzymes
- diaminobutyrate decarboxylase (EC 4.1.1.86)

Orthologs
- L-2,4-diaminobutyrate decarboxylase (ddc, K13745)

Cross-references
- RHEA: 15692
